Ganglioside GT2

SwissLipids class SLM:000489940.
Abbreviation: GT2
Parent class: Ganglioside
SMILES: O[C@H](*)[C@H](CO[*])NC(*)=O
ChEBI: CHEBI:88078
Lipid structures in the class: 130